waslb (ZFIN: ZDB-GENE-040426-718)
GO-CAM causal activity model. Organism: Danio rerio.

Annotated activities:
- waslb acts causally upstream of or within dermal bone morphogenesis [mutant phenotype: PMID 28835471]